Organism: Bacteria and Archaea
Source: COG database 2024

Orthologous groups:
- CsgG: Type VIII secretion (curli biogenesis) system outer membrane channel CsgG (COG1462)
- EpdA: Archaeal type IV pilin EpdA/EpdB/EpdD (COG1991)
- TadC: Flp/Tad pilus assembly platform protein TadC (COG2064)
- CsgI: Curli synthesis inhibitor CsgI, YccT/UPF0319 family (COG3110)
- FimC: P pilus assembly protein, chaperone PapD (COG3121)
- CpaB: Flp/Tad pilus assembly protein CpaB/RcpC (COG3745)
- Flp: Flp/Tad pilus pilin protein Flp (COG3847)
- CpaA: Flp/Tad pilus assembly peptidase CpaA/TadV (COG4960)
- TadE/TadG: Flp/Tad pilus assembly protein TadE/TadG (TadG includes C-terminal von Willebrand factor A (vWFA) domain) (COG4961)
- CpaF/TadA: Flp/Tad pilus assembly ATPase CpaF/TadA (COG4962)
- CpaE/TadZ: Flp/Tad pilus assembly ATPase CpaE/TadZ, contains N-terminal REC/TadZ_N domain (COG4963)
- CpaC: Flp/Tad pilus assembly secretin CpaC/RcpA (COG4964)
- TadB: Flp/Tad pilus assembly platform protein TadB (COG4965)
- TadD: Flp/Tad pilus assembly pilotin TadD, contains TPR repeats (COG5010)
- vVFA_2: vWFA (von Willebrand factor type A) domain-containing protein (COG5148)
- SCPU: Fimbrial subunit ScuA/B, ScuA/B/SCPU domain (COG5430)
- CpaD: Type IV pilus biogenesis protein CpaD/CtpE (COG5461)
- TapA: Biofilm matrix protein TapA, involved in TasA oligomerization (COG5984)
- TadF: Flp/Tad pilus pilin protein TadF (COG6007)
- RcpB: Flp/Tad pilus assembly protein RcpB (COG6008)

Functional category: Extracellular structures
